MNXR193117: reaction in the MetaNetX namespace

Reaction: a heme(III)-bound CcmE protein (MNXM1134196) + an apo-[c-type cytochrome]--CcmH disulfide (MNXM1134260) = a CcmE-[c-type cytochrome--CcmH disulfide] complex (MNXM1134261)
Mass and charge balanced.
Compounds:
- a heme(III)-bound CcmE protein (MNXM1134196; metacycM:CcmE-Protein-Heme), C40H37FeN7O5*2, charge -1, SMILES [*]N[C@@H](CC1=CN=CN1CCC1=C2C=C3C(C)=C(C=C)C4=[N+]3[Fe-]35N6C(=C4)C(C)=C(CCC(=O)[O-])C6=CC4=[N+]3C(=CC(=C1C)N25)C(C)=C4CCC(=O)[O-])C([*])=O
- an apo-[c-type cytochrome]--CcmH disulfide (MNXM1134260; metacycM:CytC-CcmH), C26H33N11O10S4*8, charge 0, SMILES [*]NC(CS)C(=O)NC([*])C(=O)NC([*])C(=O)NC(CSSC[C@H](N[*])C(=O)N[C@@H]([*])C(=O)NC([*])C(=O)N[C@@H](CS)C(=O)N[C@@H](CC1=CNC=N1)C(=O)O[*])C([*])=O
- a CcmE-[c-type cytochrome--CcmH disulfide] complex (MNXM1134261; metacycM:CytC-CcmH-Heme-CcmE), C66H70FeN18O15S4*10, charge -1, SMILES [*]NC(CS)C(=O)NC([*])C(=O)NC([*])C(=O)NC(CSSC[C@H](N[*])C(=O)N[C@@H]([*])C(=O)NC([*])C(=O)N[C@@H](CSC(C)C1=C(C)C2=CC3=C(CCN4C=NC=C4C[C@H](N[*])C([*])=O)C(C)=C4C=C5C(C)=C(CCC(=O)[O-])C6=[N+]5[Fe-]5(N7C(=CC1=[N+]25)C(C)=C(CCC(=O)[O-])C7=C6)N43)C(=O)N[C@@H](CC1=CNC=N1)C(=O)O[*])C([*])=O

The same reaction in each source database:
- MetaCyc RXN-21423: an apo-[c-type cytochrome]--CcmH disulfide + a heme(III)-bound CcmE protein => a CcmE-[c-type cytochrome--CcmH disulfide] complex
